Carbon monoxide induced hydrogenase

Functional roles, each with the reactions it catalyses.

5-methyltetrahydrofolate--homocysteine methyltransferase (EC 2.1.1.13)
  rxn00693: Homocysteine + 5-Methyltetrahydrofolate => L-Methionine + Tetrahydrofolate

Class: Respiration